PIK3CD
Type: protein
Organism: Homo sapiens
Identifier: O00329
Protein name: Phosphatidylinositol 4,5-bisphosphate 3-kinase catalytic subunit delta isoform

Targets:
1. PIK3CD up-regulates Survival (phenotype) (indirect). PMID 14665640
2. PIK3CD down-regulates PIK3CD by phosphorylation at Ser1039. PMID 10064595